MNXR192960: reaction in the MetaNetX namespace

Reaction: (4-propyl-L-prolyl)adenylate + a holo-[4-propyl-L-proline-carrier protein] = (4-propyl-L-prolyl)-[4-propyl-L-proline-carrier protein] + H(+) + AMP
Mass and charge balanced.
Compounds:
- (4-propyl-L-prolyl)adenylate (MNXM1132242; metacycM:CPD-22827), C18H27N6O8P, charge 0, SMILES CCC[C@H]1C[NH2+][C@H](C(=O)OP(=O)([O-])OC[C@H]2O[C@@H](N3C=NC4=C3N=CN=C4N)[C@H](O)[C@@H]2O)C1
- a holo-[4-propyl-L-proline-carrier protein] (MNXM1134428; metacycM:Holo-LmbN-Peptidyl-Carrier-Proteins), C14H25N3O8PS*2, charge -1, SMILES [*]N[C@@H](COP(=O)([O-])OCC(C)(C)[C@@H](O)C(=O)NCCC(=O)NCCS)C([*])=O
- (4-propyl-L-prolyl)-[4-propyl-L-proline-carrier protein] (MNXM1133900; metacycM:4-propyl-L-prolyl-LmbN), C22H39N4O9PS*2, charge 0, SMILES [*]N[C@@H](COP(=O)([O-])OCC(C)(C)[C@@H](O)C(=O)NCCC(=O)NCCSC(=O)[C@@H]1C[C@@H](CCC)C[NH2+]1)C([*])=O
- H(+) (MNXM1; mnx:PROTON), H, charge 1, SMILES [H+]
- AMP (MNXM728294; chebi:456215), C10H12N5O7P, charge -2, SMILES NC1=NC=NC2=C1N=CN2[C@@H]1O[C@H](COP(=O)([O-])[O-])[C@@H](O)[C@H]1O

The same reaction in each source database:
- MetaCyc RXN-21210: (4-propyl-L-prolyl)adenylate + a holo-[4-propyl-L-proline-carrier protein] => (4-propyl-L-prolyl)-[4-propyl-L-proline-carrier protein] + AMP + H+
